Organism: Saccharomyces cerevisiae S288C
Source: Saccharomyces Genome Database

Targets (22):
- YNCB0013W (tQ(UUG)B), tRNA-Gln: microarray RNA expression level
- GLK1 (YCL040W), glucokinase: microarray RNA expression level
- YDR098C-A, gag protein: microarray RNA expression level
- YDR098C-B, gag-pol fusion protein: microarray RNA expression level
- YDR365W-B, gag-pol fusion protein: microarray RNA expression level
- RPL37B (YDR500C), 60S ribosomal protein eL37 RPL37B: microarray RNA expression level
- GSY1 (YFR015C), glycogen (starch) synthase GSY1: microarray RNA expression level
- STF2 (YGR008C), ATPase-stabilizing factor family protein: microarray RNA expression level
- TPO2 (YGR138C), spermine transporter: microarray RNA expression level
- YGR161C-C, gag protein: microarray RNA expression level
- YJR028W, gag protein: microarray RNA expression level
- LMO1 (YLL007C), Lmo1p: microarray RNA expression level
- YLR035C-A, gag-pol fusion protein: microarray RNA expression level
- NCW2 (YLR194C), Ncw2p: microarray RNA expression level
- YLR227W-A, gag protein: microarray RNA expression level
- TSL1 (YML100W), trehalose 6-phosphate synthase/phosphatase complex subunit: microarray RNA expression level
- YMR046C, gag protein: microarray RNA expression level
- YMR051C, gag protein: microarray RNA expression level
- CMK2 (YOL016C), calmodulin-dependent protein kinase CMK2: microarray RNA expression level
- YOL103W-B, gag-pol fusion protein: microarray RNA expression level
- VPS17 (YOR132W), retromer subunit VPS17: microarray RNA expression level
- YOR192C-B, gag-pol fusion protein: microarray RNA expression level

Regulator: HAA1
Regulator gene: YPR008W, Haa1p
